EC 3.2.1.146: beta-galactofuranosidase (BRENDA)
Reaction: hydrolysis of terminal non-reducing beta-D-galactofuranosides, releasing galactose
Class: Hydrolases > Glycosylases > Glycosidases, i.e. enzymes that hydrolyse O- and S-glycosyl compounds
Synonyms: beta-D-galactofuranosidase, beta-galactofuranosidase, exo beta-D-galactofuranosidase, exo-beta-D-galactofuranosidase, exo-beta-galactofuranosidase

Wallis, G.L.F.; Hemming, F.W.; Peberdy, J.F. An extracellular beta-galactofuranosidase from Aspergillus niger and its use as a tool for glycoconjugate analysis (2001), Biochim. Biophys. Acta, 1525, 19-28.
Organisms: Aspergillus fumigatus, Aspergillus nidulans, Aspergillus parasiticus, Aspergillus tamarii, Aspergillus versicolor, Aspergillus niger
Protein: enzyme is induced in the presence of galactofuranoside containing glycoconjugates [Aspergillus niger]
Substrates and products: p-nitrophenyl beta-D-galactofuranoside + H2O -> p-nitrophenol + D-galactose [Aspergillus nidulans, Aspergillus niger, Aspergillus parasiticus, Aspergillus fumigatus, Aspergillus versicolor, Aspergillus tamarii]
Inhibitors (-): D-galactono-1,4-lactone [Aspergillus fumigatus]; D-galactono-1,4-lactone (competitive inhibition, 50% inhibition in the presence of 1 mM ZnCl2, CaCl2, NiCl2 or AgNO3) [Aspergillus niger]
KM: 3.87 mM for p-nitrophenyl beta-D-galactofuranoside [Aspergillus niger]
Specific activity: 26.3 µmol/min/mg [Aspergillus niger]
Post-translational modification: glycoprotein [Aspergillus niger]
Molecular weight: 55000 Da (non-denaturing PAGE) [Aspergillus niger]; 90000 Da (SDS-PAGE) [Aspergillus niger]
pH optimum: 3-4 (very little activity above pH 6.0) [Aspergillus niger]
pH stability: 3-10 [Aspergillus niger]
Purification: dialysed culture filtrate, Sepharose-Q, NeobarAQ-1, Neobar AQ-2, Superose-12, GNA-agarose [Aspergillus niger]

Chiocconi, A.; Marino, C.; de Lederkremer, R.M. Synthesis of 4-nitrophenyl beta-D-fucofuranoside and beta-D-fucofuranosyl-(1->3)-D-mannopyranose: modified substrates for studies on catalytic requirements of beta-D-galactofuranosidase (2000), Carbohydr. Res., 323, 7-13.
Organisms: Penicillium fellutanum
Substrates and products: p-nitrophenyl beta-D-galactofuranoside + H2O -> p-nitrophenol + D-galactose (4-nitrophenyl beta-D-fucofuranoside is not hydrolyzed)

Miletti, L.C.; Marino, C.; Marino, K.; de Lederkremer, R.M.; Colli, W.; Alves, M.J.M. Immobilized 4-aminophenyl 1-thio-beta-D-galactofuranoside as a matrix for affinity purification of an exo-beta-D-galactofuranosidase (1999), Carbohydr. Res., 320, 176-182.
Organisms: Penicillium fellutanum
Substrates and products: p-nitrophenyl beta-D-galactofuranoside + H2O -> p-nitrophenol + D-galactose
KM: 0.31 mM for p-nitrophenyl beta-D-galactofuranoside
Post-translational modification: glycoprotein (stains with Schiff-reagent, binds to Concanavalin A-Sepharose, 17% carbohydrate content)
Molecular weight: 70000 Da (SDS-PAGE); 150000 Da (non-denaturing PAGE)
pH optimum: 3-6 (enzyme from Penicillium fellutanum, sharp drop at pH 8.0 or above)
Purification: culture filtrate of Penicillium fellutanum, DEAE-Sepharose, 4-aminophenyl 1-thio-beta-D-galactofuranoside-Sepharose

Van Bruggen van der Lugt, A.W.; Kamphuis, H.J.; de Ruiter, G.A.; Mischnik, P.; van Boom, J.H.; Rombouts, F.M. New structural features of the antigenic extracellular polysaccharides of Penicillium and Aspergillus species revealed with exo-beta-D-galactofuranosidase (1992), J. Bacteriol., 174, 6096-6102.
Organisms: Trichoderma harzianum
Substrates and products: beta-D-(1->5) galactofuranose tetramer + H2O -> beta-D-(1->5) galactofuranose trimer + D-galactose
Specific activity: 1 µmol/min/mg (extracellular polysaccharides of Penicillium digitatum as substrate)
Molecular weight: 35000 Da (SDS-PAGE)
pH optimum: 4-4.5 (activity drops above pH 5, no activity at pH 7 or higher)
Temperature optimum: 35-40 °C
Purification: purified from Glucanex, a crude enzyme preparation isolated from Trichoderma harzianum

Cousin, M.A.; Notermans, S.; Hoogerhout, P; van Boom, J.H. Detection of beta-galactofuranosidase production by Penicillium and Aspergillus species using 4-nitrophenyl beta-D-galactofuranosidase (1989), J. Appl. Bacteriol., 66, 311-317.
Organisms: Aspergillus fumigatus, Aspergillus nidulans, Aspergillus parasiticus, Aspergillus tamarii, Aspergillus versicolor, Penicillium expansum, Penicillium implicatum, Penicillium palitans, Penicillium simplicissimum, Penicillium tardum, Penicillium verrucosum, Penicillium viridicatum, Talaromyces funiculosus, Talaromyces islandicus, Talaromyces purpureogenus, Aspergillus niger
Protein: enzyme is induced in the presence of galactofuranoside containing glycoconjugates [Aspergillus niger]
Substrates and products: p-nitrophenyl beta-D-galactofuranoside + H2O -> p-nitrophenol + D-galactose [Aspergillus nidulans, Aspergillus niger, Talaromyces purpureogenus, Aspergillus parasiticus, Penicillium simplicissimum, Aspergillus fumigatus, Penicillium expansum, Talaromyces islandicus, Aspergillus versicolor, Talaromyces funiculosus, Aspergillus tamarii, Penicillium implicatum, Penicillium palitans, Penicillium tardum, Penicillium viridicatum, Penicillium verrucosum]

Varela, O.; Marino, C.; de Lederkremer, R.M. Synthesis of p-nitrophenyl beta-D-galactofuranoside. A convenient substrate for beta-galactofuranosidase (1986), Carbohydr. Res., 155, 247-251.
Organisms: Penicillium fellutanum
Substrates and products: p-nitrophenyl beta-D-galactofuranoside + H2O -> p-nitrophenol + D-galactose

Livingston, R.S.; Scheffer, R.P. Conversion of Helminthosporium sacchari toxin to toxoids by beta-galactofuranosidase from Helminthosporium (1983), Plant Physiol., 72, 530-534.
Organisms: Bipolaris maydis, Bipolaris victoriae, Bipolaris zeicola, Exserohilum turcicum, Helminthosporium saccharii
Substrates and products: Helminthosporium sacchari toxin + H2O -> Helminthosporium sacchari toxin + D-galactose (enzyme cleaves only the terminal unit of galactose) [Helminthosporium saccharii]

Rietschel-Berst, M.; Jentoft, N.H.; Rick, P.D.; Pletcher, C.; Fang, F.; Gander, J.E. Extracellular exo-beta-galactofuranosidase from Penicillium charlesii (1977), J. Biol. Chem., 252, 3219-3226.
Organisms: Penicillium charlesii
Natural substrates and products: peptidophosphogalactomannan + H2O -> peptidophosphogalactomannan + D-galactose
Substrates and products: methyl-beta-D-galactofuranoside + H2O -> methanol + D-galactose; p-nitrophenyl beta-D-galactofuranoside + H2O -> p-nitrophenol + D-galactose
Specific activity: 6.77 µmol/min/mg (with 70% galactose in substrate peptidophosphogalactomannan)
pH optimum: 3-4 (sharp drop above pH 5, no activity above pH 7)
Temperature optimum: 47 °C
Storage: 25°C, 66 mM acetate buffer pH 4, 1 week, 20% loss in activity
Purification: affinity chromatography on Sepharose 4B-peptidophosphogalactomannan

Gander, J.E; Fang, F. Influence of 2-deoxy-D-Glucose on galactofuranosidase and peptidophosphogalactomannan synthesis in Penicillium charlesii (1974), Biochem. Biophys. Res. Commun., 58, 368-374.
Organisms: Penicillium charlesii
Protein: enzyme synthesis is blocked by 2-deoxy-D-glucose
Substrates and products: p-nitrophenyl beta-D-galactofuranoside + H2O -> p-nitrophenol + D-galactose

Tuekam, B.A.; Park, Y.I.; Unkefer, C.J.; Gander, J.E. Relationship of exo-beta-D-galactofuranosidase kinetic parameters to the number of phosphodiesters in Penicillium fellutanum peptidophosphogalactomannan: enzyme purification and kinetics of glycopeptide and galactofuran chain hydrolysis (2001), Appl. Environ. Microbiol., 67, 4648-4656.
Organisms: Penicillium fellutanum
Substrates and products: 1-O-(p-nitrophenyl)-beta-D-galactofuranoside + H2O -> p-nitrophenol + beta-D-galactofuranose; 1-O-methyl-beta-D-galactofuranoside + H2O -> methanol + beta-D-galactofuranose; no hydrolysis of: 1-O-(p-nitrophenyl)-beta-D-galactopyranoside, 1-O-(p-nitrophenyl)-alpha-D-galactopyranoside,1-O-(p-nitrophenyl)-beta-N-acetyl-D-glucopyranosylamine, p-nitrophenyl-phosphocholine, p-nitrophenyl-phosphate, or bis-(p-nitrophenyl)-phosphate; peptidophosphogalactomannan pP2GM + H2O -> beta-D-galactofuranose; tri-beta-D-(1,5)-galactofuranooligosaccharide + tetra-beta-D-(1,5)-galactofuranooligosaccharide + H2O -> beta-D-galactofuranose (a mixture of tri-beta-D-(1,5)-galactofuranooligosaccharide and tetra-beta-D-(1,5)-galactofuranooligosaccharide)
KM: 0.8 mM for peptidophosphogalactomannan pP2GM (40°C, pH 4); 2.6 mM for 1-O-methyl-beta-D-galactofuranoside (40°C, pH 4)
kcat: 14 s-1 for peptidophosphogalactomannan pP2GM (40°C, pH 4); 29 s-1 for 1-O-methyl-beta-D-galactofuranoside (40°C, pH 4)
Specific activity: 25 µmol/min/mg
Source tissue: culture filtrate
Post-translational modification: glycoprotein (enzyme contains approximately 60 mannosyl residues per mol of enzyme, based on a MW of 70000 Da)
Subunits: x * 70000, SDS-PAGE
Molecular weight: 70000 Da (x * 70000, SDS-PAGE); 150000 Da (nondenaturing PAGE)
pH optimum: 4-4.5
Temperature optimum: 40 °C
Temperature range: 40-60 °C (40°C: maximal activity, 60°C: about 60% of maximal activity)
pI: 4.35 (isoelectric focusing, pH-range 4.0-6.5)
pH stability: 4-5 (24°C, 24 h, optimal stability)
Names used: exo-beta-D-galactofuranosidase

Chiocconi, A.; Marino, C.; Otal, E.; de Lederkremer, R.M. Photoinduced electron transfer and chemical alpha-deoxygenation of D-galactono-1,4-lactone. Synthesis of 2-deoxy-D-lyxo-hexofuranosides (2002), Carbohydr. Res., 337, 2119-2126.
Organisms: Penicillium fellutanum
Substrates and products: hydroxyl groups at C-2, C-3 and C-6 of the galactofuranoside are essential for interaction with the exo beta-D-galactofuranosidase. Methyl-2-deoxy-beta-D-lyxo-hexafuranoside is not hydrolyzed

Miletti, L.C.; Marino, K.; Marino, C.; Colli, W.; Alves, M.J.; de Lederkremer, R.M. Evidence for exo beta-D-galactofuranosidase in Trypanosoma cruzi (2003), Mol. Biochem. Parasitol., 127, 85-88.
Organisms: Trypanosoma cruzi
Natural substrates and products: the enzyme could be important for the processing of parasite glycoconjugates and thus for regulation of the interaction with the triatomine vector
Substrates and products: methyl beta-D-galactofuranoside + H2O -> methanol + beta-D-galactofuranose
Subunits: x * 55000, SDS-PAGE
Molecular weight: 55000 Da (x * 55000, SDS-PAGE)
Names used: exo beta-D-galactofuranosidase

Mennink-Kersten, M.A.; Ruegebrink, D.; Wasei, N.; Melchers, W.J.; Verweij, P.E. In vitro release by Aspergillus fumigatus of galactofuranose antigens, 1,3-beta-D-glucan, and DNA, surrogate markers used for diagnosis of invasive aspergillosis (2006), J. Clin. Microbiol., 44, 1711-1718.
Organisms: Aspergillus fumigatus
Substrates and products: p-nitrophenyl-beta-D-galactofuranoside + H2O -> p-nitrophenol + beta-D-galactofuranose
Specific activity: enzyme activity is low during logarithmic growth of a culture medium of Aspergillus fumigatus (about 0.2 to 0.4 U/liter) and increases during the lytical phase. Maximal activity is the lowest at higher pHs, being 1.4 U/liter at pH 7.1 to 7.4 and 2.6 U/liter at pH 7.4 and higher at low pHs, being 5.4 U/liter at pH 3.6 to 4.4 and 4.9 U/liter at pH 5.0. Activity is even higher when grown on 25 mM of glucose at pH 5.0, being 11.6 U/liter
pH optimum: 4
Temperature optimum: 37 °C
Names used: beta-galactofuranosidase

Repetto, E.; Marino, C.; Uhrig, M.L.; Varela, O. Thiodisaccharides with galactofuranose or arabinofuranose as terminal units: synthesis and inhibitory activity of an exo beta-D-galactofuranosidase (2009), Bioorg. Med. Chem., 17, 2703-2711.
Organisms: Penicillium fellutanum
Substrates and products: 4-nitrophenyl beta-D-galactofuranoside + H2O -> 4-nitrophenol + D-galactofuranose (NaOAc buffer, pH 4.9, 37°C)
Inhibitors (-): 1,2:3,4-di-O-isopropylidene-6-S-(D-galactofuranosyl)-6-thio-alpha-D-galactopyranose (pH 4.9, 37°C, 80% enzyme activity at 0.3 mM, beyond that about 75% enzyme activity, 0.2-1.0 mM inhibitor); 2-propyl 3-deoxy-4-S-(beta-D-galactofuranosyl)-4-thio-alpha-D-xylo-hexopyranoside (pH 4.9, 37°C, weak inhibitory activity, about 85% enzyme activity at 1 mM, 0.2-1.0 mM inhibitor); D-galactono-1,4-lactone (pH 4.9, 37°C, strong inhibitor, about 40% enzyme activity at 0.1 mM, 10% enzyme activity at 0.2 mM, less than 10% beyond 0.2 mM); methyl 6-S-(alpha-L-arabinofuranosyl)-6-thio-alpha-D-galactopyranoside (pH 4.9, 37°C, 80% enzyme activity at 0.3 mM, beyond that about 75% enzyme activity, 0.2-1.0 mM inhibitor); methyl 6-S-(beta-D-galactofuranosyl)-6-thio-alpha-D-galactopyranoside (pH 4.9, 37°C, 80% enzyme activity at 0.3 mM, beyond that about 65% enzyme activity, 0.2-1.0 mM inhibitor); methyl 6-S-(beta-D-galactofuranosyl)-6-thio-alpha-D-glucopyranoside (pH 4.9, 37°C, weak inhibitory activity, about 85% enzyme activity at 1 mM, 0.2-1.0 mM inhibitor); no inhibitory activity at 0.2-1.0 mM of methyl 6-S-(alpha-L-arabinofuranosyl)-6-thio-alpha-D-glucopyranoside, pH 4.9, 37°C
IC50: 0.02 mM for D-galactono-1,4-lactone (pH 4.9, 37°C, reference inhibitor)
Source tissue: culture medium (filtered medium of stationary Penicillium fellutanum culture as source for substrate and enzyme)
Names used: beta-D-galactofuranosidase

Bordoni, A.; Lima, C.; Marino, K.; de Lederkremer, R.M.; Marino, C. Facile synthesis of methyl alpha- and beta-D-[6-(3)H]galactofuranosides from D-galacturonic acid. Substrates for the detection of galactofuranosidases (2008), Carbohydr. Res., 343, 1863-1869.
Organisms: Talaromyces varians
Substrates and products: 4-nitrophenyl beta-D-galactofuranoside + H2O -> 4-nitrophenol + beta-D-galactofuranose; methyl beta-D-galactofuranoside + H2O -> ? (tritium-labeled, synthesized from D-galacturonic acid)
Application: molecular biology (labeled substrate to detect galactofuranosidase activity, galactofuranose metabolism is a potential target for chemotherapeutic agents to fight microbial infections)
Names used: exo-beta-D-galactofuranosidase

Bordoni, A.; de Lederkremer, R.M.; Marino, C. Synthesis of 5-deoxy-beta-D-galactofuranosides as tools for the characterization of beta-D-galactofuranosidases (2010), Bioorg. Med. Chem., 18, 5339-5345.
Organisms: Penicillium fellutanum
Substrates and products: 4-nitrophenyl 5-deoxy-beta-D-galactofuranoside + H2O -> ? (substrate with low affinity); 4-nitrophenyl beta-D-galactofuranoside + H2O -> 4-nitrophenol + beta-D-galactofuranose; no hydrolysis of 4-methylumbelliferyl beta-D-galactofuranoside and methyl 5-deoxy-alpha-L-arabino-hexofuranoside
Inhibitors (-): 4-methylphenyl 1-thio-beta-D-galactofuranoside (low inhibitory activity with 30% inhibition at 0.25 mM); no inhibition at concentrations up to 2.5 mM 4-methylphenyl 5-deoxy-1-thio-beta-D-galactofuranoside
KM: 0.31 mM for 4-nitrophenyl beta-D-galactofuranoside (in 66 mM NaOAc buffer (pH 4.9), at 37°C); 1.29 mM for 4-nitrophenyl 5-deoxy-beta-D-galactofuranoside (in 66 mM NaOAc buffer (pH 4.9), at 37°C)
Names used: exo-beta-D-galactofuranosidase

Mennink-Kersten, M.A.; Ruegebrink, D.; Verweij, P.E.; Steinbach, W.J. Calcineurin-dependent galactomannan release in Aspergillus fumigatus (2011), Eur. J. Clin. Microbiol. Infect. Dis., 30, 551-553.
Organisms: Aspergillus fumigatus
Substrates and products: 4-nitrophenyl beta-D-galactofuranoside + H2O -> 4-nitrophenol + beta-D-galactofuranose
Expression: down-regulated (beta-galactofuranosidase activity is about 20fold decreased in the Aspergillus fumigatus mutant strain lacking calcineurin A after 96 h of growth)

Repetto, E.; Marino, C.; Varela, O. Synthesis of the (1->6)-linked thiodisaccharide of galactofuranose: inhibitory activity against a beta-galactofuranosidase (2013), Bioorg. Med. Chem., 21, 3327-3333.
Organisms: Penicillium fellutanum
Substrates and products: 4-nitrophenyl beta-D-galactofuranoside + H2O -> 4-nitrophenol + beta-D-galactofuranose; the enzyme activity is highly dependent on the glycone and also the aglycone structure
Inhibitors (-): 4-aminophenyl beta-D-1-thio-galactofuranose; 4-nitrophenyl beta-D-1-thio-galactofuranose; D-galactono-1,4-lactone (resembles the transition state of the hydrolysis); methyl 6-S-(beta-D-galactofuranosyl)-6-thio-beta-D-galactofuranoside (a (1->6)-linked thiodisaccharide formed by two galactofuranosyl units, synthesis and conformational analysis, overview. A competitive inhibitor of the beta-galactofuranosidase)
Ki: 0.08 mM for 4-aminophenyl beta-D-1-thio-galactofuranose (pH 4.6, 37°C); 0.6 mM for 4-nitrophenyl beta-D-1-thio-galactofuranose (pH 4.6, 37°C); 3.62 mM for methyl 6-S-(beta-D-galactofuranosyl)-6-thio-beta-D-galactofuranoside (pH 4.6, 37°C); 10 mM for D-galactono-1,4-lactone (pH 4.6, 37°C)
pH optimum: 4.6 (assay at)
Temperature optimum: 37 °C (assay at)

Matsunaga, E.; Higuchi, Y.; Mori, K.; Yairo, N.; Toyota, S.; Oka, T.; Tashiro, K.; Takegawa, K. Characterization of a PA14 domain-containing galactofuranose-specific beta-D-galactofuranosidase from Streptomyces sp. (2017), Biosci. Biotechnol. Biochem., 81, 1314-1319 .
Organisms: Streptomyces sp. JHA26
Protein: A0A1Q2U3E4 (isolated from soil in Kagawa University, Japan)
Substrates and products: 4-nitrophenyl beta-D-galactofuranoside + H2O -> 4-nitrophenol + D-galactofuranose; the enzyme is active with a galactofuranose-containing oligosaccharide termed GM
KM: 6.8 mM for 4-nitrophenyl beta-D-galactofuranoside (pH 4.5, 37°C, recombinant enzyme)
Function: ORF0643 contains PA14, glycosyl hydro 2 N, glycosyl hydro and glycosyl hydro 2C domains
Variants: truncation of the PA14 domain of the enzyme (N-terminal 179 amino acid residues), ORF0643 Galf-ase lacking the PA14 domain exhibits about half activity compared with full-length ORF0643
pH optimum: 4.5 (recombinant enzyme)
Temperature optimum: 37 °C (assay at)
Thermal stability: 40 °C (purified recombinant detagged enzyme, pH 5.5, 10 min, stable up to, unstable above)
Cloning: orf0643, DNA and amino acid sequence determination and analysis, sequence comparisons, recombinant expression of N-terminally 2 x His6- and Nus-tagged enzyme in Escherichia coli strain BL21(DE3)CodonPlus
Purification: recombinant N-terminally 2 x His6- and Nus-tagged enzyme from Escherichia coli strain BL21(DE3)CodonPlus, by nickel affinity chromatography, tag cleavage by HRV3C protease, followed by nickel affinity chromatography and ultrafiltration
Names used: beta-D-galactofuranosidase; galactofuranose-specific beta-D-galactofuranosidase; Galf-ase; Galf-specific Galf-ase; Galf-specific hydrolase; ORF0643 (locus name)

Oliveira Udry, G.A.; Repetto, E.; Vega, D.R.; Varela, O. Synthesis of enantiomeric polyhydroxyalkylpyrrolidines from 1,3-dipolar cycloadducts. Evaluation as inhibitors of a beta-galactofuranosidase (2016), J. Org. Chem., 81, 4179-4189 .
Organisms: Penicillium fellutanum
Substrates and products: 4-nitrophenyl beta-D-galactofuranoside + H2O -> 4-nitrophenol + D-galactofuranose
Inhibitors (-): synthesis of enantiomeric polyhydroxyalkylpyrrolidines from 1,3-dipolar cycloadducts by the 1,3-dipolar cycloaddition of sugar enones with azomethine ylides derived from natural amino acids, and evaluation as inhibitors of a beta-galactofuranosidase, overview. Reduction of the ketone carbonyl group of the cycloadducts, which possess a basic structure of bicyclic 6-(menthyloxy)hexahydropyrano[4,3-c]pyrrol-7(6H)one, affords a number of pyrrolidine-based bicyclic systems. The unprotected products are isolated as pyrrolidinium trifluoroacetates. Because of the furanose-like nature of the target trihydroxyalkyl pyrrolidines, these molecules are evaluated as inhibitors of the beta-galactofuranosidase from Penicillium fellutanum. The compounds ((2R,3S,3aR,6aS)-1-[(tert-butyloxy)carbonyl]-3-(1'(S),2'-diacetoxyethyl)-6-acetoxy-2-phenylhexahydro-1H-furo[3,4-b]pyrrole, (2S,3R,3aS,6aR)-1-[(tert-butyloxy)carbonyl]-3-(1'(R),2'-diacetoxyethyl)-6-acetoxy-2-phenylhexahydro-1H-furo[3,4-b]pyrrole, (2S,3R,4S,5R)-4-(1'(S),2'-diacetoxyethyl)-2,3-bis(acetoxymethyl)-1-[(tert-butyloxy)carbonyl]-5-phenylpyrrolidine, (2R,3S,4R,5S)-4-(1'(R),2'-diacetoxyethyl)-2,3-bis(acetoxymethyl)- 1-[(tert-butyloxy)carbonyl]-5-phenylpyrrolidine, (2S,3R,4S,5R)-4-(1'(S),2'-dihydroxyethyl)-2,3-bis(hydroxymethyl)-5-phenylpyrrolidinium trifluoroacetate, (2R,3S,4R,5S)-4-(1'(R),2'-dihydroxyethyl)-2,3-bis(hydroxymethyl)-5-phenylpyrrolidinium trifluoroacetate, (1R,3aR,4S,6R,6aS)-5-[(tert-butyloxy)carbonyl]-4-(hydroxymethyl)-6-phenylhexahydro-1H-furo[3,4-c]pyrrol-1-ol, (1S,3aS,4R,6S,6aR)-5-[(tert-butyloxy)carbonyl]-4-(hydroxymethyl)-6-phenylhexahydro-1H-furo[3,4-c]pyrrol-1-ol, (2S,3R,4S,5R)-1-[(tert-butyloxy)carbonyl]-2,3,4-tris-(hydroxymethyl)-5-phenylpyrrolidine, (2R,3S,4R,5S)-1-[(tert-butyloxy)carbony l]-2,3,4-tris-(hydroxymethyl)-5-phenylpyrrolidine, (2S,3R,4S,5R)-2,3,4-tris(hydroxymethyl)-5-phenylpyrrolidinium trifluoroacetate, and (2R,3S,4R,5S)-2,3,4-tris(hydroxymethyl)-5-phenylpyrrolidinium trifluoroacetate) show practically no inhibitory activity for concentration of pyrrolidines in the range of 0.1-1.6 mM. NMR structure analysis
pH optimum: 4.6 (assay at)
Temperature optimum: 37 °C (assay at)
Names used: beta-D-galactofuranosidase; exo beta-D-galactofuranosidase

Matsunaga, E.; Higuchi, Y.; Mori, K.; Yairo, N.; Oka, T.; Shinozuka, S.; Tashiro, K.; Izumi, M.; Kuhara, S.; Takegawa, K. Identification and characterization of a novel galactofuranose-specific beta-D-galactofuranosidase from Streptomyces species (2015), PLoS ONE, 10, e0137230 .
Organisms: Streptomyces chartreusis, Streptomyces chartreusis JHA19, Streptomyces sp., Streptomyces sp. NRRL F-5140, Streptomyces sp. JHA19, Streptomyces sp. JHA19 NRRL F-5140, Streptomyces viridochromogenes, Streptomyces viridochromogenes JHA19
Protein: A0A0K2SQX3 (isolated from soil in Kagawa University, Japan) [Streptomyces chartreusis, Streptomyces chartreusis JHA19]; A0A0K2SQZ9 (isolated from soil in Kagawa University, Japan) [Streptomyces sp., Streptomyces sp. NRRL F-5140]; A0A0K2SRV3 (isolated from soil in Kagawa University, Japan) [Streptomyces sp. JHA19, Streptomyces sp. JHA19 NRRL F-5140]; A0A0K2SQX4 (isolated from soil in Kagawa University, Japan) [Streptomyces viridochromogenes, Streptomyces viridochromogenes JHA19]
Substrates and products: 4-nitrophenyl beta-D-galactofuranoside + H2O -> 4-nitrophenol + D-galactofuranose [Streptomyces sp., Streptomyces chartreusis, Streptomyces sp. JHA19, Streptomyces viridochromogenes, Streptomyces chartreusis JHA19, Streptomyces sp. JHA19 NRRL F-5140, Streptomyces viridochromogenes JHA19, Streptomyces sp. NRRL F-5140]; galactomannan + H2O -> ? (release of galactose residue, galactomannan prepared from Aspergillus fumigatus) [Streptomyces sp., Streptomyces chartreusis, Streptomyces sp. JHA19, Streptomyces viridochromogenes, Streptomyces chartreusis JHA19, Streptomyces sp. JHA19 NRRL F-5140, Streptomyces viridochromogenes JHA19, Streptomyces sp. NRRL F-5140]; four genes in Streptomyces sp. JHA19 encode Galf-ases. One enzyme (beta-D-galactofuranosidase 2) is a Galf-specific hydrolase, that shows no activity with alpha-L-arabinofuranosides, while the other three (beta-D-galactofuranosidases 1, 3, and 4) are active as alpha-L-arabinofuranosidases (Araf-ases, EC 3.2.1.55) and also as beta-D-galactofuranosidases [Streptomyces sp., Streptomyces chartreusis, Streptomyces viridochromogenes, Streptomyces chartreusis JHA19, Streptomyces viridochromogenes JHA19, Streptomyces sp. NRRL F-5140]; four genes in Streptomyces sp. JHA19 encode Galf-ases. The beta-D-galactofuranosidase 2 enzyme is a Galf-specific hydrolase, that shows no activity with alpha-L-arabinofuranosides, while the other three are also active as alpha-L-arabinofuranosidases (Araf-ases, EC 3.2.1.55) [Streptomyces sp. JHA19, Streptomyces sp. JHA19 NRRL F-5140]
KM: 4.4 mM for 4-nitrophenyl beta-D-galactofuranoside (pH 5.5, 37°C, recombinant enzyme) [Streptomyces sp. JHA19]
Function: evolution (four genes in Streptomyces sp. JHA19 encode beta-D-galactofuranosidase (Galf-ases). One enzyme (beta-D-galactofuranosidase 2) is a Galf-specific hydrolase, that shows no activity with alpha-L-arabinofuranosides, while the other three (beta-D-galactofuranosidases 1, 3, and 4) are also active as alpha-L-arabinofuranosidases (Araf-ases, EC 3.2.1.55)) [Streptomyces sp.]; evolution (four genes in Streptomyces sp. JHA19 encode Galf-ases. One enzyme (beta-D-galactofuranosidase 2) is a Galf-specific hydrolase, that shows no activity with alpha-L-arabinofuranosides, while the other three (beta-D-galactofuranosidases 1, 3, and 4) are also active as alpha-L-arabinofuranosidases (Araf-ases, EC 3.2.1.55)) [Streptomyces chartreusis, Streptomyces viridochromogenes]
Variants: D183A (site-directed mutagenesis, the mutant shows reduced activity compared to the wild-type enzyme) [Streptomyces sp. JHA19]; D201A (site-directed mutagenesis, the mutant shows highly reduced activity compared to the wild-type enzyme) [Streptomyces sp. JHA19]; D330A (site-directed mutagenesis, the mutant shows highly reduced activity compared to the wild-type enzyme) [Streptomyces sp. JHA19]; D336A (site-directed mutagenesis, the mutant shows equal activity as the wild-type enzyme) [Streptomyces sp. JHA19]; D372A (site-directed mutagenesis, the mutant shows reduced activity compared to the wild-type enzyme) [Streptomyces sp. JHA19]; D386A (site-directed mutagenesis, the mutant shows reduced activity compared to the wild-type enzyme) [Streptomyces sp. JHA19]; D414A (site-directed mutagenesis, the mutant shows reduced activity compared to the wild-type enzyme) [Streptomyces sp. JHA19]; D423A (site-directed mutagenesis, the mutant shows highly reduced activity compared to the wild-type enzyme) [Streptomyces sp. JHA19]; D482A (site-directed mutagenesis, the mutant shows reduced activity compared to the wild-type enzyme) [Streptomyces sp. JHA19]; D500A (site-directed mutagenesis, the mutant shows highly reduced activity compared to the wild-type enzyme) [Streptomyces sp. JHA19]; D508A (site-directed mutagenesis, the mutant shows reduced activity compared to the wild-type enzyme) [Streptomyces sp. JHA19]; D590A (site-directed mutagenesis, the mutant shows reduced activity compared to the wild-type enzyme) [Streptomyces sp. JHA19]; D602A (site-directed mutagenesis, the mutant shows slightly increased activity compared to the wild-type enzyme) [Streptomyces sp. JHA19]; E405A (site-directed mutagenesis, the mutant shows highly reduced activity compared to the wild-type enzyme) [Streptomyces sp. JHA19]; E464A (site-directed mutagenesis, the mutant shows highly reduced activity compared to the wild-type enzyme) [Streptomyces sp. JHA19]; E530A (site-directed mutagenesis, the mutant shows highly reduced activity compared to the wild-type enzyme) [Streptomyces sp. JHA19]; E592A (site-directed mutagenesis, the mutant shows reduced activity compared to the wild-type enzyme) [Streptomyces sp. JHA19]; E594A (site-directed mutagenesis, the mutant shows highly reduced activity compared to the wild-type enzyme) [Streptomyces sp. JHA19]
pH optimum: 5.5 (recombinant enzyme) [Streptomyces sp. JHA19]; 5.5 (assay at) [Streptomyces sp., Streptomyces chartreusis, Streptomyces viridochromogenes]
Temperature optimum: 37 °C (assay at) [Streptomyces sp., Streptomyces chartreusis, Streptomyces sp. JHA19, Streptomyces viridochromogenes]
Thermal stability: 50 °C (purified recombinant detagged enzyme, pH 5.5, 10 min, stable up to) [Streptomyces sp. JHA19]
Cloning: orf0232, DNA and amino acid sequence determination and analysis, recombinant expression of N-terminally 2 x His6- and Nus-tagged enzyme in Escherichia coli strain BL21(DE3)CodonPlus [Streptomyces viridochromogenes]; orf1110, DNA and amino acid sequence determination and analysis, sequence comparisons and phylogenetic tree, recombinant expression of N-terminally 2 x His6- and Nus-tagged enzyme in Escherichia coli strain BL21(DE3)CodonPlus [Streptomyces sp. JHA19]; orf2125, DNA and amino acid sequence determination and analysis, recombinant expression of N-termially 2 x His6- and Nus-tagged enzyme in Escherichia coli strain BL21(DE3)CodonPlus [Streptomyces chartreusis]; orf2812, DNA and amino acid sequence determination and analysis, recombinant expression of N-termially 2 x His6- and Nus-tagged enzyme in Escherichia coli strain BL21(DE3)CodonPlus [Streptomyces sp.]
Purification: recombinant N-termially 2 x His6- and Nus-tagged enzyme from Escherichia coli strain BL21(DE3)CodonPlus, by nickel affinity chromatography, tag cleavage by HRV3C protease, followed by nickel affinity chromatography and ultrafiltration [Streptomyces sp., Streptomyces chartreusis]; recombinant N-terminally 2 x His6- and Nus-tagged enzyme from Escherichia coli strain BL21(DE3)CodonPlus, by nickel affinity chromatography, tag cleavage by HRV3C protease, followed by nickel affinity chromatography and ultrafiltration [Streptomyces sp. JHA19, Streptomyces viridochromogenes]
Names used: Araf-ase [Streptomyces sp., Streptomyces chartreusis, Streptomyces viridochromogenes]; beta-D-galactofuranosidase [Streptomyces sp. JHA19]; beta-D-galactofuranosidase 1 (UniProt) [Streptomyces viridochromogenes]; beta-D-galactofuranosidase 2 [Streptomyces sp. JHA19]; beta-D-galactofuranosidase 3 (UniProt) [Streptomyces chartreusis]; beta-D-galactofuranosidase 4 (UniProt) [Streptomyces sp.]; galactofuranose-specific beta-D-galactofuranosidase [Streptomyces sp. JHA19]; Galf-ase [Streptomyces sp., Streptomyces chartreusis, Streptomyces sp. JHA19, Streptomyces viridochromogenes]; Galf-specific Galf-ase [Streptomyces sp. JHA19]; Galf-specific hydrolase [Streptomyces sp. JHA19]; see also EC 3.2.1.55 [Streptomyces sp., Streptomyces chartreusis, Streptomyces viridochromogenes]; ORF0232 (locus name) [Streptomyces viridochromogenes]; ORF1110 (locus name) [Streptomyces sp. JHA19]; ORF2125 (locus name) [Streptomyces chartreusis]; ORF2812 (locus name) [Streptomyces sp.]

Lo Fiego, M.; Marino, C.; Varela, O. Synthesis of galactofuranosyl-(1->5)-thiodisaccharide glycomimetics as inhibitors of a beta-D-galactofuranosidase (2015), RSC Adv., 5, 45631-45640 .
Organisms: Penicillium fellutanum
Substrates and products: 4-nitrophenyl beta-D-galactofuranoside + H2O -> 4-nitrophenol + D-galactofuranose
Inhibitors (-): methyl 5-S-(beta-D-galactofuranosyl)-6-deoxy-5-thio-alpha-L-altrofuranoside (competitive inhibitor); methyl 5-S-(beta-D-galactofuranosyl)-6-deoxy-5-thio-beta-D-galactofuranoside (competitive inhibitor); synthesis of galactofuranosyl-(1->5)-thiodisaccharide glycomimetics as inhibitors of a beta-D-galactofuranosidase, NMR spectrometric structure determination and analysis, overview
Ki: 0.15 mM for methyl 5-S-(beta-D-galactofuranosyl)-6-deoxy-5-thio-beta-D-galactofuranoside (pH 4.6, 37°C); 2.23 mM for methyl 5-S-(beta-D-galactofuranosyl)-6-deoxy-5-thio-alpha-L-altrofuranoside (pH 4.6, 37°C)
pH optimum: 4.6 (assay at)
Temperature optimum: 37 °C (assay at)
Names used: beta-D-galactofuranosidase